MNXR158674: Acyl Coenzyme A Oxidase

Reaction: (15Z)-tetracosenoyl-CoA + O2 = (2E,15Z)-tetracosadienoyl-CoA + H2O2
Mass and charge balanced.
Compounds:
- (15Z)-tetracosenoyl-CoA (MNXM1103643; chebi:74128), C45H76N7O17P3S, charge -4, SMILES CCCCCCCC/C=C\CCCCCCCCCCCCCC(=O)SCCNC(=O)CCNC(=O)[C@H](O)C(C)(C)COP(=O)([O-])OP(=O)([O-])OC[C@H]1O[C@@H](N2C=NC3=C2N=CN=C3N)[C@H](O)[C@@H]1OP(=O)([O-])[O-]
- O2 (MNXM735438; chebi:15379), O2, charge 0, SMILES O=O
- (2E,15Z)-tetracosadienoyl-CoA (MNXM145973; chebi:76393), C45H74N7O17P3S, charge -4, SMILES CCCCCCCC/C=C\CCCCCCCCCCC/C=C/C(=O)SCCNC(=O)CCNC(=O)[C@H](O)C(C)(C)COP(=O)([O-])OP(=O)([O-])OC[C@H]1O[C@@H](N2C=NC3=C2N=CN=C3N)[C@H](O)[C@@H]1OP(=O)([O-])[O-]
- H2O2 (MNXM732620; chebi:16240), H2O2, charge 0, SMILES [H]OO[H]

The same reaction in each source database:
- BiGG HMR_3330 (Acyl Coenzyme A Oxidase): Hydrogen peroxide + Trans,cis-2,15-tetracosadienoyl-CoA = O2 O2 + Nervonyl coenzyme A
- VMH HMR_3330: O2 + nervonyl coenzyme A => Hydrogen peroxide + trans,cis-2,15-tetracosadienoyl-CoA
